EC 1.14.15.4: steroid 11beta-monooxygenase (BRENDA) (part 2 of 6)
Inhibitors (-) in Homo sapiens: methyl 3-[1-(4-chlorobenzyl)-1H-imidazol-5-yl]-propanoate [Roumen 2010]; methyl 3-[1-(4-cyanobenzyl)-1H-imidazol-5-yl]-propanoate [Roumen 2010]; methyl 3-[1-(4-fluorobenzyl)-1H-imidazol-5-yl]-propanoate [Roumen 2010]; methyl 3-[1-(4-methoxybenzyl)-1H-imidazol-5-yl]-propanoate [Roumen 2010]; three-dimensional modeling of CYP11B2 to model the binding modes of the natural substrate 18-hydroxycorticosterone and the CYP11B2 inhibitor R-fadrozole, overview. Synthesis, biological evaluation, and molecular modeling of 1-benzyl-1H-imidazoles as selective inhibitors of aldosterone synthase, overview. Molecular docking in the CYP11B1 and CYP11B2 models [Roumen 2010]; R-fadrozole [Roumen 2010]; S-fadrozole [Roumen 2010]; [3-(1H-imidazol-1-ylmethyl)phenyl]methanol [Roumen 2010]; [4-(1H-imidazol-1-ylmethyl)phenyl]methanol [Roumen 2010]; 6,6-dimethyl-8-(pyridin-3-yl)-1,2,5,6-tetrahydro-4H-pyrrolo[3,2,1-ij]quinolin-4-one [Lucas 2011]; 8-(1H-imidazol-1-yl)-1,2,5,6-tetrahydro-4H-pyrrolo[3,2,1-ij]quinolin-4-one [Lucas 2011]; 8-(2,3'-bipyridin-5-yl)-1,2,5,6-tetrahydro-4H-pyrrolo[3,2,1-ij]quinolin-4-one [Lucas 2011]; 8-(5-ethoxypyridin-3-yl)-1,2,5,6-tetrahydro-4H-pyrrolo[3,2,1-ij]quinolin-4-one [Lucas 2011]; 8-(5-fluoropyridin-3-yl)-1,2,5,6-tetrahydro-4H-pyrrolo[3,2,1-ij]quinolin-4-one [Lucas 2011]; 8-(5-hydroxypyridin-3-yl)-1,2,5,6-tetrahydro-4H-pyrrolo[3,2,1-ij]quinolin-4-one [Lucas 2011]; 8-(5-methoxypyridin-3-yl)-1,2,5,6-tetrahydro-4H-pyrrolo[3,2,1-ij]quinolin-4-one [Lucas 2011]; 8-(5-phenylpyridin-3-yl)-1,2,5,6-tetrahydro-4H-pyrrolo[3,2,1-ij]-quinolin-4-one [Lucas 2011]; 8-(isoquinolin-4-yl)-1,2,5,6-tetrahydro-4H-pyrrolo[3,2,1-ij]quinolin-4-one [Lucas 2011]; 8-(pyridin-3-yl)-1,2,5,6-tetrahydro-4H-pyrrolo[3,2,1-ij]quinolin-4-one [Lucas 2011]; 8-(pyridin-3-yl)-1,2,5,6-tetrahydro-4H-pyrrolo[3,2,1-ij]quinoline-4-thione [Lucas 2011]; 8-(pyrimidin-5-yl)-1,2,5,6-tetrahydro-4H-pyrrolo[3,2,1-ij]quinolin-4-one [Lucas 2011]; 8-[5-(2,5-difluorophenyl)pyridin-3-yl]-1,2,5,6-tetrahydro-4H-pyrrolo[3,2,1-ij]quinolin-4-one [Lucas 2011]; 8-[5-(2-fluorophenyl)pyridin-3-yl]-1,2,5,6-tetrahydro-4H-pyrrolo[3,2,1-ij]quinolin-4-one [Lucas 2011]; 8-[5-(2-methoxyphenyl)pyridin-3-yl]-1,2,5,6-tetrahydro-4H-pyrrolo[3,2,1-ij]quinolin-4-one [Lucas 2011]; 8-[5-(3,4-difluorophenyl)pyridin-3-yl]-1,2,5,6-tetrahydro-4H-pyrrolo[3,2,1-ij]quinolin-4-one [Lucas 2011]; 8-[5-(3,5-difluorophenyl)pyridin-3-yl]-1,2,5,6-tetrahydro-4H-pyrrolo[3,2,1-ij]quinolin-4-one [Lucas 2011]; 8-[5-(3-fluorophenyl)pyridin-3-yl]-1,2,5,6-tetrahydro-4H-pyrrolo[3,2,1-ij]quinolin-4-one [Lucas 2011]
Inhibitors (-) in Homo sapiens: 8-[5-(3-hydroxyphenyl)pyridin-3-yl]-1,2,5,6-tetrahydro-4H-pyrrolo[3,2,1-ij]quinolin-4-one [Lucas 2011]; 8-[5-(3-methoxyphenyl)pyridin-3-yl]-1,2,5,6-tetrahydro-4H-pyrrolo[3,2,1-ij]quinolin-4-one [Lucas 2011]; 8-[5-(4-fluorophenyl)pyridin-3-yl]-1,2,5,6-tetrahydro-4H-pyrrolo[3,2,1-ij]quinolin-4-one [Lucas 2011]; 8-[5-(4-methoxyphenyl)pyridin-3-yl]-1,2,5,6-tetrahydro-4H-pyrrolo[3,2,1-ij]quinolin-4-one [Lucas 2011]; 8-[5-(propan-2-yloxy)pyridin-3-yl]-1,2,5,6-tetrahydro-4H-pyrrolo[3,2,1-ij]quinolin-4-one [Lucas 2011]; 8-[5-(trifluoromethyl)pyridin-3-yl]-1,2,5,6-tetrahydro-4H-pyrrolo[3,2,1-ij]quinolin-4-one [Lucas 2011]; 8-[5-[3-(trifluoromethoxy)phenyl]pyridin-3-yl]-1,2,5,6-tetrahydro-4H-pyrrolo[3,2,1-ij]quinolin-4-one [Lucas 2011]; 8-[5-[3-(trifluoromethyl)phenyl]pyridin-3-yl]-1,2,5,6-tetrahydro-4H-pyrrolo[3,2,1-ij]quinolin-4-one [Lucas 2011]; 9-(5-methoxypyridin-3-yl)-2,3,6,7-tetrahydro-1H,5H-pyrido[3,2,1-ij]quinolin-5-one [Lucas 2011]; 9-(pyridin-3-yl)-1,2,6,7-tetrahydro-5H-pyrido[ 3,2,1-ij]quinolin-3-one [Lucas 2011]; 9-[6-(isoquinolin-4-yl)pyridin-3-yl]-2,3,6,7-tetrahydro-1H,5H-pyrido[3,2,1-ij]quinolin-5-one [Lucas 2011]; development of 1,2,5,6-tetrahydropyrrolo[3,2,1-ij]quinolin-4-ones and structurally related aldosterone synthase inhibitors, molecular modelling, overview. No inhibition of both isozymes by 32 and 15 [Lucas 2011]; ketoconazole [Hobler 2012, Akram 2019]; fadrozole (isoform-selective inhibitor binding. Fadrozole binds to aldosterone synthase in the R-configuration, using part of the active site cavity pointing toward the egress channel) [Strushkevich 2013]; structure homology modelling for inhibitor design, overview [Strushkevich 2013]; estradiol has no effect on aldosterone production by wild-type CYP11B1 and chimeric mutant CYP11B1/B2 in HEK-293 cells [Vecchiola 2013]; progesterone (progesterone acts as a competitive inhibitor for 11beta-hydroxylase and aldosterone synthase, inhibits aldosterone production by wild-type CYP11B1 and chimeric mutant CYP11B1/B2 in HEK-293 cells. The wild-type is more strongly inhibited than the chimera) [Vecchiola 2013]; 1,1-thiocarbonyl-diimidazole [Akram 2019]; 3-methylsulfonyl-DDE [Akram 2019]; Ancymidol (moderate inhibition) [Akram 2019]; bifonazole [Akram 2019]; clotrimazole [Akram 2019]; econazole [Akram 2019]; epoxiconazole [Akram 2019]; etomidate [Akram 2019]; fadrozole [Akram 2019]; flurprimidol (moderate inhibition) [Akram 2019]; isoconazole [Akram 2019]; miconazole [Akram 2019]
Inhibitors (-) in Homo sapiens: in silico screening and in vitro evaluation for the discovery of xenobiotics inhibiting CYP11B1, overview. Several databases comprising environmentally relevant pollutants, chemicals in body care products, food additives and drugs have been virtually screened using CYP11B1 and CYP11B2 pharmacophore models. Molecular docking and binding modes; in silico screening and in vitro evaluation for the discovery of xenobiotics inhibiting CYP11B2, overview. Several databases comprising environmentally relevant pollutants, chemicals in body care products, food additives and drugs have been virtually screened using CYP11B1 and CYP11B2 pharmacophore models. Molecular docking and binding modes [Akram 2019]; ozagrel [Akram 2019]; tioconazole [Akram 2019]
Ki in Homo sapiens: 0.0000013 mM for 6-methoxydihydronaphthalene (recombinant enzyme) [Voets 2006]; 0.0000008 mM for (R)-4-(5,6,7,8-tetrahydroimidazo[1,5-a]pyridin-5-yl)benzonitrile (competitive inhibition, pH 7.4) [LaSala 2009]; 0.0000022 mM for (R)-4-(5,6,7,8-tetrahydroimidazo[1,5-a]pyridin-5-yl)benzonitrile (competitive inhibition, pH 7.4, 25°C) [LaSala 2009]
IC50 in Homo sapiens: 0.0001 mM (development and analysis of inhibitory potency of diverse inhibitors by superimposition of active and non-active compounds, modelling based on two pyridyl substituted acenaphthene derivatives, IC50 values of good inhibitors below 100 nM and of weak inhibi) [Ulmschneider 2006]; 0.000001 mM for fadrozole (CYP11B2 IC50: 1 nM) [Voets 2006]; 0.000002 mM for 3-(6-methoxy-3,4-dihydronaphthalen-2-yl)pyridine (CYP11B2 IC50: 2 nM, recombinant enzymes) [Voets 2006]; 0.000004 mM for 3-(6-methoxy-1H-inden-2-yl)pyridine (CYP11B2 IC50: 4 nM, recombinant enzymes) [Voets 2006]; 0.000005 mM for 3-(3-methyl-3,4-dihydronaphthalen-2-yl)pyridine (CYP11B2 IC50: 5 nM, recombinant enzymes) [Voets 2006]; 0.000007 mM for 3-(3,4-dihydronaphthalen-2-yl)pyridine (CYP11B2 IC50: 7 nM, recombinant enzymes) [Voets 2006]; 0.000007 mM for 3-(1-methyl-3,4-dihydronaphthalen-2-yl)-pyridine (CYP11B2 IC50: 7 nM, recombinant enzymes) [Voets 2006]; 0.00001 mM for fadrozole (CYP11B1 IC50: 10 nM, recombinant enzymes) [Voets 2006]; 0.000013 mM for 3-(4-methyl-3,4-dihydronaphthalen-2-yl)pyridine (, CYP11B2 IC50: 13 nM, recombinant enzymes) [Voets 2006]; 0.00003 mM for 3-(1-ethyl-3,4-dihydronaphthalen-2-yl)-pyridine (CYP11B2 IC50: 30 nM, recombinant enzymes) [Voets 2006]; 0.000045 mM for 3-(7-methoxy-3,4-dihydronaphthalen-2-yl)pyridine (CYP11B2 IC50: 45 nM, no inhibition of CYP11B1, recombinant enzymes) [Voets 2006]; 0.000081 mM for ketoconazole (CYP11B2 IC50: 81 nM) [Voets 2006]; 0.000176 mM for 3-(4-ethyl-3,4-dihydronaphthalen-2-yl)pyridine (CYP11B2 IC50: 176 nM, recombinant enzymes) [Voets 2006]; 0.000224 mM for ketoconazole (IC50 CYP11B1 IC50: 224 nM, recombinant enzymes) [Voets 2006]; 0.000288 mM for 3-[(Z)-2-phenylvinyl]pyridine (CYP11B1 IC50: 288 nM) [Voets 2006]; 0.000334 mM for 1-(3,4-dihydronaphthalen-2-yl)-1H-imidazole (CYP11B2 IC50: 334 nM, recombinant enzymes) [Voets 2006]; 0.000411 mM for 1-(6-methoxy-3,4-dihydronaphthalen-2-yl)-1H-imidazole (CYP11B2 IC50: 411 nM, recombinant enzymes) [Voets 2006]; 0.000448 mM for 1-(1H-inden-2-yl)-1H-imidazole (CYP11B2 IC50: 448 nM, no inhibition of CYP11B1, recombinant enzymes) [Voets 2006]; 0.000503 mM for 3-(3-methyl-3,4-dihydronaphthalen-2-yl)pyridine (CYP11B1 IC50: 503 nM) [Voets 2006]; 0.000578 mM for 3-(6-methoxy-3,4-dihydronaphthalen-2-yl)pyridine (competitive, CYP11B1 IC50: 578 nM) [Voets 2006]; 0.000639 mM for 1-(3,4-dihydronaphthalen-2-yl)-1H-imidazole (CYP11B1 IC50: 639 nM) [Voets 2006]; 0.000735 mM for 3-[(Z)-2-phenylvinyl]pyridine (CYP11B2 IC50: 735 nM, no inhibition by the 3-[(E)-2-phenylvinyl]pyridine isomer, recombinant enzymes) [Voets 2006]
IC50 in Homo sapiens: 0.000763 mM for 1-(6-methoxy-3,4-dihydronaphthalen-2-yl)-1H-imidazole (CYP11B1 IC50: 763 nM) [Voets 2006]; 0.001268 mM for 3-(1-methyl-3,4-dihydronaphthalen-2-yl)-pyridine (CYP11B1 IC50: 1268 nM) [Voets 2006]; 0.001291 mM for 3-(4-methyl-3,4-dihydronaphthalen-2-yl)pyridine (CYP11B1 IC50: 1291 nM) [Voets 2006]; 0.001615 mM for 3-(4-ethyl-3,4-dihydronaphthalen-2-yl)pyridine (CYP11B1 IC50: 1615 nM) [Voets 2006]; 0.001729 mM for 3-(3,4-dihydronaphthalen-2-yl)pyridine (CYP11B1 IC50: 1729 nM) [Voets 2006]; 0.002117 mM for 3-(1-ethyl-3,4-dihydronaphthalen-2-yl)-pyridine (CYP11B1 IC50: 2117 nM) [Voets 2006]; 0.002529 mM for 4-(6-methoxy-3,4-dihydronaphthalen-2-yl)pyridine (CYP11B1 IC50: 2529 nM) [Voets 2006]; 0.002834 mM for 4-(6-methoxy-3,4-dihydronaphthalen-2-yl)pyridine (CYP11B2 IC50: 2834 nM, recombinant enzymes) [Voets 2006]; 0.005684 mM for 3-(6-methoxy-1H-inden-2-yl)pyridine (competitive, CYP11B1 IC50: 5684 nM) [Voets 2006]; 0.0000016 mM for (R)-4-(5,6,7,8-tetrahydroimidazo[1,5-a]pyridin-5-yl)benzonitrile (competitive inhibition, pH 7.4) [LaSala 2009]; 0.0000099 mM for (R)-4-(5,6,7,8-tetrahydroimidazo[1,5-a]pyridin-5-yl)benzonitrile (competitive inhibition, pH 7.4, 25°C) [LaSala 2009]; 0.0000003 mM for (1S)-2-[2-[(1S)-1-(4-chlorophenyl)ethyl]-3,3-dioxido-1,2-dihydroimidazo[5,1-d][1,2,5]thiadiazin-4-yl]-1-phenylethanol (inhibition of CYP11B2, pH not specified in the publication, temperature not specified in the publication) [Adams 2010]; 0.0000007 mM for 2-[(1S)-1-(4-chlorophenyl)ethyl]-4-(3-methoxy-2-methylpropyl)-1,2-dihydroimidazo[5,1-d][1,2,5]thiadiazine 3,3-dioxide (inhibition of CYP11B2, pH not specified in the publication, temperature not specified in the publication) [Adams 2010]; 0.0000008 mM for 2-[(1S)-1-(4-chlorophenyl)ethyl]-4-[(propan-2-yloxy)methyl]-1,2-dihydroimidazo[5,1-d][1,2,5]thiadiazine 3,3-dioxide (inhibition of CYP11B2, pH not specified in the publication, temperature not specified in the publication) [Adams 2010]; 0.0000013 mM for 2-[(1S)-1-(4-chlorophenyl)ethyl]-4-(cyclopropylmethyl)-1,2-dihydroimidazo[5,1-d][1,2,5]thiadiazine 3,3-dioxide (inhibition of CYP11B2, pH not specified in the publication, temperature not specified in the publication) [Adams 2010]; 0.0000024 mM for (1R)-2-[2-[(1S)-1-(4-chlorophenyl)ethyl]-3,3-dioxido-1,2-dihydroimidazo[5,1-d][1,2,5]thiadiazin-4-yl]-1-phenylethanol (inhibition of CYP11B2, pH not specified in the publication, temperature not specified in the publication) [Adams 2010]; 0.0000052 mM for 2-(4-chlorobenzyl)-4-(2-methylpropyl)-1,2-dihydroimidazo[5,1-d][1,2,5]thiadiazine 3,3-dioxide (inhibition of CYP11B2, pH not specified in the publication, temperature not specified in the publication) [Adams 2010]
IC50 in Homo sapiens: 0.0000078 mM for 2-[(1S)-1-(4-chlorophenyl)ethyl]-4-[(3-methyloxetan-3-yl)methyl]-1,2-dihydroimidazo[5,1-d][1,2,5]thiadiazine 3,3-dioxide (inhibition of CYP11B2, pH not specified in the publication, temperature not specified in the publication) [Adams 2010]; 0.0000094 mM for 2-[(1R)-1-(4-chlorophenyl)ethyl]-4-(2-methylpropyl)-1,2-dihydroimidazo[5,1-d][1,2,5]thiadiazine 3,3-dioxide (inhibition of CYP11B2, pH not specified in the publication, temperature not specified in the publication) [Adams 2010]; 0.0000114 mM for 3-[2-[(1S)-1-(4-chlorophenyl)ethyl]-3,3-dioxido-1,2-dihydroimidazo[5,1-d][1,2,5]thiadiazin-4-yl]-2-methylpropan-1-ol (inhibition of CYP11B2, pH not specified in the publication, temperature not specified in the publication) [Adams 2010]; 0.0000186 mM for 2-benzyl-4-(2-methylpropyl)-1,2-dihydroimidazo[5,1-d][1,2,5]thiadiazine 3,3-dioxide (inhibition of CYP11B2, pH not specified in the publication, temperature not specified in the publication) [Adams 2010]; 0.0000617 mM for 2-[(1S)-1-(4-chlorophenyl)ethyl]-4-(2-methylpropyl)-1,2-dihydroimidazo[5,1-d][1,2,5]thiadiazine 3,3-dioxide (inhibition of CYP11B2, pH not specified in the publication, temperature not specified in the publication) [Adams 2010]; 0.000104 mM for 4-(2-methylpropyl)-2-[4-(trifluoromethoxy)benzyl]-1,2-dihydroimidazo[5,1-d][1,2,5]thiadiazine 3,3-dioxide (inhibition of CYP11B2, pH not specified in the publication, temperature not specified in the publication) [Adams 2010]; 0.000117 mM for 4-(2-methylpropyl)-2-(thiophen-2-ylmethyl)-1,2-dihydroimidazo[5,1-d][1,2,5]thiadiazine 3,3-dioxide (inhibition of CYP11B2, pH not specified in the publication, temperature not specified in the publication) [Adams 2010]; 0.000121 mM for 4-(2-methylpropyl)-2-[4-(trifluoromethyl)benzyl]-1,2-dihydroimidazo[5,1-d][1,2,5]thiadiazine 3,3-dioxide (inhibition of CYP11B2, pH not specified in the publication, temperature not specified in the publication) [Adams 2010]; 0.0000002 mM for 6-(5,8-dihydroisoquinolin-4-yl)-3,4-dihydroquinolin-2(1H)-one (inhibition of CYP11B2, substrate 11-deoxycorticosterone, pH not specified in the publication, temperature not specified in the publication) [Zimmer 2011]; 0.0000059 mM for 3,4-difluoro-N-(pyridin-3-yl)benzamide (inhibition of CYP11B1, substrate 11-deoxycorticosterone, pH not specified in the publication, temperature not specified in the publication) [Zimmer 2011]; 0.0000075 mM for 4-cyano-N-(pyridin-3-yl)benzamide (inhibition of CYP11B1, substrate 11-deoxycorticosterone, pH not specified in the publication, temperature not specified in the publication) [Zimmer 2011]
IC50 in Homo sapiens: 0.0000102 mM for 4-chloro-N-(pyridin-3-yl)benzamide (inhibition of CYP11B1, substrate 11-deoxycorticosterone, pH not specified in the publication, temperature not specified in the publication) [Zimmer 2011]; 0.0000143 mM for 4-fluoro-N-(pyridin-3-yl)benzamide (inhibition of CYP11B1, substrate 11-deoxycorticosterone, pH not specified in the publication, temperature not specified in the publication) [Zimmer 2011]; 0.0000146 mM for Metyrapone (inhibition of CYP11B1, substrate 11-deoxycorticosterone, pH not specified in the publication, temperature not specified in the publication) [Zimmer 2011]; 0.0000161 mM for 2,4,5-trifluoro-N-(pyridin-3-yl)benzamide (inhibition of CYP11B1, substrate 11-deoxycorticosterone, pH not specified in the publication, temperature not specified in the publication) [Zimmer 2011]; 0.0000248 mM for 4-nitro-N-(pyridin-3-yl)benzamide (inhibition of CYP11B1, substrate 11-deoxycorticosterone, pH not specified in the publication, temperature not specified in the publication) [Zimmer 2011]; 0.000033 mM for 6-(5,8-dihydroisoquinolin-4-yl)-3,4-dihydroquinolin-2(1H)-one (inhibition of CYP11B1, substrate 11-deoxycorticosterone, pH not specified in the publication, temperature not specified in the publication) [Zimmer 2011]; 0.0000535 mM for 3,4-difluoro-N-(pyridin-3-yl)benzamide (inhibition of CYP11B2, substrate 11-deoxycorticosterone, pH not specified in the publication, temperature not specified in the publication) [Zimmer 2011]; 0.000065 mM for 4-chloro-N-(pyridin-3-yl)benzamide (inhibition of CYP11B2, substrate 11-deoxycorticosterone, pH not specified in the publication, temperature not specified in the publication) [Zimmer 2011]; 0.000072 mM for Metyrapone (inhibition of CYP11B2, substrate 11-deoxycorticosterone, pH not specified in the publication, temperature not specified in the publication) [Zimmer 2011]; 0.000078 mM for 4-cyano-N-(pyridin-3-yl)benzamide (inhibition of CYP11B2, substrate 11-deoxycorticosterone, pH not specified in the publication, temperature not specified in the publication) [Zimmer 2011]; 0.000082 mM for 4-fluoro-N-(pyridin-3-yl)benzamide (inhibition of CYP11B2, substrate 11-deoxycorticosterone, pH not specified in the publication, temperature not specified in the publication) [Zimmer 2011]; 0.000104 mM for 4-bromo-N-(pyridin-3-yl)benzamide (inhibition of CYP11B2, substrate 11-deoxycorticosterone, pH not specified in the publication, temperature not specified in the publication) [Zimmer 2011]; 0.000145 mM for 4-nitro-N-(pyridin-3-yl)benzamide (inhibition of CYP11B2, substrate 11-deoxycorticosterone, pH not specified in the publication, temperature not specified in the publication) [Zimmer 2011]
IC50 in Homo sapiens: 0.000166 mM for 2,4,5-trifluoro-N-(pyridin-3-yl)benzamide (inhibition of CYP11B2, substrate 11-deoxycorticosterone, pH not specified in the publication, temperature not specified in the publication) [Zimmer 2011]; 0.000167 mM for 4-bromo-N-(pyridin-3-yl)benzamide (inhibition of CYP11B1, substrate 11-deoxycorticosterone, pH not specified in the publication, temperature not specified in the publication) [Zimmer 2011]; 0.0000005 mM for 4-((5-phenyl-1H-imidazol-1-yl)methyl)benzonitrile (inhibition of CYP11B1, pH not specified in the publication, temperature not specified in the publication) [Roumen 2010]; 0.0000017 mM for 1-(4-cyanobenzyl)-5-phenyl-1H-imidazole (inhibition of CYP11B2, pH not specified in the publication, temperature not specified in the publication) [Roumen 2010]; 0.0000017 mM for 4-((5-phenyl-1H-imidazol-1-yl)methyl)benzonitrile (inhibition of CYP11B2, pH not specified in the publication, temperature not specified in the publication) [Roumen 2010]; 0.0000023 mM for 1-(4-cyanobenzyl)-5-(2-fluorophenyl)-1H-imidazole (inhibition of CYP11B2, pH not specified in the publication, temperature not specified in the publication) [Roumen 2010]; 0.0000035 mM for methyl 3-[1-(4-cyanobenzyl)-1H-imidazol-5-yl]-propanoate (inhibition of CYP11B2, pH not specified in the publication, temperature not specified in the publication) [Roumen 2010]; 0.0000037 mM for 1-(4-cyanobenzyl)-5-(2-methylphenyl)-1H-imidazole (inhibition of CYP11B2, pH not specified in the publication, temperature not specified in the publication) [Roumen 2010]; 0.000004 mM for methyl 3-[1-(4-bromobenzyl)-1H-imidazol-5-yl]-propanoate (inhibition of CYP11B2, pH not specified in the publication, temperature not specified in the publication) [Roumen 2010]; 0.0000048 mM for 1-benzyl-5-phenyl-1H-imidazole (inhibition of CYP11B1, pH not specified in the publication, temperature not specified in the publication) [Roumen 2010]; 0.0000051 mM for 1-(4-bromobenzyl)-5-phenyl-1H-imidazole (inhibition of CYP11B2, pH not specified in the publication, temperature not specified in the publication) [Roumen 2010]; 0.0000052 mM for 1-(4-cyanobenzyl)-5-(3-methylphenyl)-1H-imidazole (inhibition of CYP11B2, pH not specified in the publication, temperature not specified in the publication) [Roumen 2010]; 0.0000055 mM for 1-(4-cyanobenzyl)-5-(3-fluorophenyl)-1H-imidazole (inhibition of CYP11B2, pH not specified in the publication, temperature not specified in the publication) [Roumen 2010]; 0.0000057 mM for 1-(4-cyanobenzyl)-5-(2-methylphenyl)-1H-imidazole (inhibition of CYP11B1, pH not specified in the publication, temperature not specified in the publication) [Roumen 2010]
IC50 in Homo sapiens: 0.0000058 mM for 1-(4-chlorobenzyl)-5-phenyl-1H-imidazole (inhibition of CYP11B2, pH not specified in the publication, temperature not specified in the publication) [Roumen 2010]; 0.000006 mM for R-fadrozole (inhibition of CYP11B2, pH not specified in the publication, temperature not specified in the publication) [Roumen 2010]; 0.0000062 mM for 1-(4-cyanobenzyl)-5-(3-methylphenyl)-1H-imidazole (inhibition of CYP11B1, pH not specified in the publication, temperature not specified in the publication) [Roumen 2010]; 0.0000062 mM for 3-[1-(4-bromobenzyl)-1H-imidazol-5-yl]-1-propanol (inhibition of CYP11B2, pH not specified in the publication, temperature not specified in the publication) [Roumen 2010]; 0.000007 mM for 1-(4-bromobenzyl)-5-phenyl-1H-imidazole (inhibition of CYP11B1, pH not specified in the publication, temperature not specified in the publication) [Roumen 2010]; 0.000007 mM for 1-(4-cyanobenzyl)-5-(methyl carboxylate)-1H-imidazole (inhibition of CYP11B2, pH not specified in the publication, temperature not specified in the publication) [Roumen 2010]; 0.000011 mM for 1-(4-methoxybenzyl)-5-phenyl-1H-imidazole (inhibition of CYP11B1, pH not specified in the publication, temperature not specified in the publication) [Roumen 2010]; 0.000011 mM for 1-benzyl-5-phenyl-1H-imidazole (inhibition of CYP11B2, pH not specified in the publication, temperature not specified in the publication) [Roumen 2010]; 0.000011 mM for 1-(4-fluorobenzyl)-5-phenyl-1H-imidazole (inhibition of CYP11B2, pH not specified in the publication, temperature not specified in the publication) [Roumen 2010]; 0.000012 mM for 3-[1-(4-methoxybenzyl)-1H-imidazol-5-yl]-1-propanol (inhibition of CYP11B1, pH not specified in the publication, temperature not specified in the publication) [Roumen 2010]; 0.000012 mM for 1-(4-cyanobenzyl)-5-methyl-1H-imidazole (inhibition of CYP11B2, pH not specified in the publication, temperature not specified in the publication) [Roumen 2010]; 0.000013 mM for 3-[1-(4-cyanobenzyl)-1H-imidazol-5-yl]-1-propanol (inhibition of CYP11B2, pH not specified in the publication, temperature not specified in the publication) [Roumen 2010]; 0.000014 mM for 1-(4-methoxybenzyl)-5-phenyl-1H-imidazole (inhibition of CYP11B2, pH not specified in the publication, temperature not specified in the publication) [Roumen 2010]; 0.000016 mM for 1-(4-fluorobenzyl)-5-phenyl-1H-imidazole (inhibition of CYP11B1, pH not specified in the publication, temperature not specified in the publication) [Roumen 2010]
IC50 in Homo sapiens: 0.000016 mM for 3-[1-(4-fluorobenzyl)-1H-imidazol-5-yl]-1-propanol (inhibition of CYP11B2, pH not specified in the publication, temperature not specified in the publication) [Roumen 2010]; 0.000018 mM for 3-[1-(4-bromobenzyl)-1H-imidazol-5-yl]-1-propanol (inhibition of CYP11B1, pH not specified in the publication, temperature not specified in the publication) [Roumen 2010]; 0.00002 mM for 1-(4-cyanobenzyl)-5-(2-fluorophenyl)-1H-imidazole (inhibition of CYP11B1, pH not specified in the publication, temperature not specified in the publication) [Roumen 2010]; 0.000023 mM for 1-(4-cyanobenzyl)-5-bromo-1H-imidazole (inhibition of CYP11B2, pH not specified in the publication, temperature not specified in the publication) [Roumen 2010]; 0.000025 mM for 1-(4-chlorobenzyl)-5-phenyl-1H-imidazole (inhibition of CYP11B1, pH not specified in the publication, temperature not specified in the publication) [Roumen 2010]; 0.000025 mM for 1-(4-cyanobenzyl)-5-(4-fluorophenyl)-1H-imidazole (inhibition of CYP11B2, pH not specified in the publication, temperature not specified in the publication) [Roumen 2010]; 0.000027 mM for 1-(4-cyanobenzyl)-5-(4-fluorophenyl)-1H-imidazole (inhibition of CYP11B1, pH not specified in the publication, temperature not specified in the publication) [Roumen 2010]; 0.000028 mM for 1-(4-cyanobenzyl)-5-phenyl-1H-imidazole (inhibition of CYP11B1, pH not specified in the publication, temperature not specified in the publication) [Roumen 2010]; 0.000029 mM for 1-(4-cyanobenzyl)-5-hydroxymethyl-1H-imidazole (inhibition of CYP11B2, pH not specified in the publication, temperature not specified in the publication) [Roumen 2010]; 0.000031 mM for methyl 3-[1-(4-cyanobenzyl)-1H-imidazol-5-yl]-propanoate (inhibition of CYP11B1, pH not specified in the publication, temperature not specified in the publication) [Roumen 2010]; 0.000032 mM for 1-(4-cyanobenzyl)-5-(3-fluorophenyl)-1H-imidazole (inhibition of CYP11B1, pH not specified in the publication, temperature not specified in the publication) [Roumen 2010]; 0.00004 mM for S-fadrozole (inhibition of CYP11B1, pH not specified in the publication, temperature not specified in the publication) [Roumen 2010]; 0.000044 mM for 3-[1-(4-chlorobenzyl)-1H-imidazol-5-yl]-1-propanol (inhibition of CYP11B1, pH not specified in the publication, temperature not specified in the publication) [Roumen 2010]; 0.000044 mM for 1-(4-cyanobenzyl)-5-(methylene-acetate)-1H-imidazole (inhibition of CYP11B2, pH not specified in the publication, temperature not specified in the publication) [Roumen 2010]
IC50 in Homo sapiens: 0.000048 mM for 3-[1-(4-cyanobenzyl)-1H-imidazol-5-yl]-1-propanol (inhibition of CYP11B1, pH not specified in the publication, temperature not specified in the publication) [Roumen 2010]; 0.000048 mM for 1-(4-cyanobenzyl)-5-(methyl carboxylate)-1H-imidazole (inhibition of CYP11B1, pH not specified in the publication, temperature not specified in the publication) [Roumen 2010]; 0.00005 mM for methyl 3-[1-(4-fluorobenzyl)-1H-imidazol-5-yl]-propanoate (inhibition of CYP11B2, pH not specified in the publication, temperature not specified in the publication) [Roumen 2010]; 0.000055 mM for 3-[1-(4-chlorobenzyl)-1H-imidazol-5-yl]-1-propanol (inhibition of CYP11B2, pH not specified in the publication, temperature not specified in the publication) [Roumen 2010]; 0.000057 mM for methyl 3-[1-(4-bromobenzyl)-1H-imidazol-5-yl]-propanoate (inhibition of CYP11B1, pH not specified in the publication, temperature not specified in the publication) [Roumen 2010]; 0.000059 mM for 3-[1-(4-methoxybenzyl)-1H-imidazol-5-yl]-1-propanol (inhibition of CYP11B2, pH not specified in the publication, temperature not specified in the publication) [Roumen 2010]; 0.000062 mM for 1-(4-cyanobenzyl)-5-formyl-1H-imidazole (inhibition of CYP11B2, pH not specified in the publication, temperature not specified in the publication) [Roumen 2010]; 0.000073 mM for 1-(4-cyanobenzyl)-5-bromo-1H-imidazole (inhibition of CYP11B1, pH not specified in the publication, temperature not specified in the publication) [Roumen 2010]; 0.000104 mM for methyl 3-[1-(4-fluorobenzyl)-1H-imidazol-5-yl]-propanoate (inhibition of CYP11B1, pH not specified in the publication, temperature not specified in the publication) [Roumen 2010]; 0.000111 mM for methyl 3-[1-(4-methoxybenzyl)-1H-imidazol-5-yl]-propanoate (inhibition of CYP11B1, pH not specified in the publication, temperature not specified in the publication) [Roumen 2010]; 0.000116 mM for 3-[1-(4-fluorobenzyl)-1H-imidazol-5-yl]-1-propanol (inhibition of CYP11B1, pH not specified in the publication, temperature not specified in the publication) [Roumen 2010]; 0.000117 mM for 1-(4-cyanobenzyl)-5-(4-methylphenyl)-1H-imidazole (inhibition of CYP11B2, pH not specified in the publication, temperature not specified in the publication) [Roumen 2010]; 0.000119 mM for R-fadrozole (inhibition of CYP11B1, pH not specified in the publication, temperature not specified in the publication) [Roumen 2010]; 0.000121 mM for methyl 3-[1-(4-methoxybenzyl)-1H-imidazol-5-yl]-propanoate (inhibition of CYP11B2, pH not specified in the publication, temperature not specified in the publication) [Roumen 2010]
IC50 in Homo sapiens: 0.000123 mM for methyl 3-[1-(4-chlorobenzyl)-1H-imidazol-5-yl]-propanoate (inhibition of CYP11B1, pH not specified in the publication, temperature not specified in the publication) [Roumen 2010]; 0.00013 mM for 1-(4-cyanobenzyl)-5-(4-methylphenyl)-1H-imidazole (inhibition of CYP11B1, pH not specified in the publication, temperature not specified in the publication) [Roumen 2010]; 0.000141 mM for 1-(4-cyanobenzyl)-5-methyl-1H-imidazole (inhibition of CYP11B1, pH not specified in the publication, temperature not specified in the publication) [Roumen 2010]; 0.000143 mM for 1-(3-bromobenzyl)-1H-imidazole (inhibition of CYP11B1, pH not specified in the publication, temperature not specified in the publication) [Roumen 2010]; 0.000151 mM for 1-(3-chlorobenzyl)-1H-imidazole (inhibition of CYP11B1, pH not specified in the publication, temperature not specified in the publication) [Roumen 2010]; 0.000171 mM for S-fadrozole (inhibition of CYP11B2, pH not specified in the publication, temperature not specified in the publication) [Roumen 2010]; 0.000177 mM for methyl 3-[1-(4-chlorobenzyl)-1H-imidazol-5-yl]-propanoate (inhibition of CYP11B2, pH not specified in the publication, temperature not specified in the publication) [Roumen 2010]; 0.000181 mM for 3-(1-benzyl-1H-imidazol-5-yl)-1-propanol (inhibition of CYP11B1, pH not specified in the publication, temperature not specified in the publication) [Roumen 2010]; 0.000193 mM for methyl 3-(1-benzyl-1H-imidazol-5-yl)-propanoate (inhibition of CYP11B2, pH not specified in the publication, temperature not specified in the publication) [Roumen 2010]; 0.000206 mM for 1-(3-fluorobenzyl)-1H-imidazole (inhibition of CYP11B1, pH not specified in the publication, temperature not specified in the publication) [Roumen 2010]; 0.000206 mM for [3-(1H-imidazol-1-ylmethyl)phenyl]methanol (inhibition of CYP11B1, pH not specified in the publication, temperature not specified in the publication) [Roumen 2010]; 0.000211 mM for 1-(4-bromobenzyl)-1H-imidazole (inhibition of CYP11B1, pH not specified in the publication, temperature not specified in the publication) [Roumen 2010]; 0.000213 mM for 1-(4-cyanobenzyl)-5-(methylene-acetate)-1H-imidazole (inhibition of CYP11B1, pH not specified in the publication, temperature not specified in the publication) [Roumen 2010]; 0.000236 mM for 1-(4-aminobenzyl)-1H-imidazole (inhibition of CYP11B1, pH not specified in the publication, temperature not specified in the publication) [Roumen 2010]
IC50 in Homo sapiens: 0.000285 mM for 1-(4-cyanobenzyl)-5-hydroxymethyl-1H-imidazole (inhibition of CYP11B1, pH not specified in the publication, temperature not specified in the publication) [Roumen 2010]; 0.000286 mM for 3-(1-benzyl-1H-imidazol-5-yl)-1-propanol (inhibition of CYP11B2, pH not specified in the publication, temperature not specified in the publication) [Roumen 2010]; 0.000307 mM for 1-(4-cyanobenzyl)-5-(4-pyridyl)-1H-imidazole (inhibition of CYP11B1, pH not specified in the publication, temperature not specified in the publication) [Roumen 2010]; 0.000326 mM for methyl 3-(1-benzyl-1H-imidazol-5-yl)-propanoate (inhibition of CYP11B1, pH not specified in the publication, temperature not specified in the publication) [Roumen 2010]; 0.00033 mM for 1-(4-fluorobenzyl)-1H-imidazole (inhibition of CYP11B2, pH not specified in the publication, temperature not specified in the publication) [Roumen 2010]; 0.000365 mM for 1-(3-bromobenzyl)-1H-imidazole (inhibition of CYP11B2, pH not specified in the publication, temperature not specified in the publication) [Roumen 2010]; 0.000368 mM for 1-(4-cyanobenzyl)-1H-imidazole (inhibition of CYP11B1, pH not specified in the publication, temperature not specified in the publication) [Roumen 2010]; 0.000372 mM for 1-(4-cyanobenzyl)-1H-imidazole (inhibition of CYP11B2, pH not specified in the publication, temperature not specified in the publication) [Roumen 2010]; 0.00039 mM for 3-(1H-imidazol-1-ylmethyl)aniline (inhibition of CYP11B1, pH not specified in the publication, temperature not specified in the publication) [Roumen 2010]; 0.000407 mM for 1-(4-cyanobenzyl)-5-(4-pyridyl)-1H-imidazole (inhibition of CYP11B2, pH not specified in the publication, temperature not specified in the publication) [Roumen 2010]; 0.000457 mM for 1-(3-chlorobenzyl)-1H-imidazole (inhibition of CYP11B2, pH not specified in the publication, temperature not specified in the publication) [Roumen 2010]; 0.000478 mM for 1-(4-cyanobenzyl)-5-formyl-1H-imidazole (inhibition of CYP11B1, pH not specified in the publication, temperature not specified in the publication) [Roumen 2010]; 0.000479 mM for 1-(4-bromobenzyl)-1H-imidazole (inhibition of CYP11B2, pH not specified in the publication, temperature not specified in the publication) [Roumen 2010]; 0.000494 mM for 1-(4-fluorobenzyl)-1H-imidazole (inhibition of CYP11B1, pH not specified in the publication, temperature not specified in the publication) [Roumen 2010]; 0.0006 mM for 3-(1H-imidazol-1-ylmethyl)aniline (inhibition of CYP11B2, pH not specified in the publication, temperature not specified in the publication) [Roumen 2010]

References:
[Ulmschneider 2006] Ulmschneider, S.; Negri, M.; Voets, M.; Hartmann, R.W. Development and evaluation of a pharmacophore model for inhibitors of aldosterone synthase (CYP11B2) (2006), Bioorg. Med. Chem. Lett., 16, 25-30.
[Voets 2006] Voets, M.; Antes, I.; Scherer, C.; Mueller-Vieira, U.; Biemel, K.; Marchais-Oberwinkler, S.; Hartmann, R.W. Synthesis and evaluation of heteroaryl-substituted dihydronaphthalenes and indenes: potent and selective inhibitors of aldosterone synthase (CYP11B2) for the treatment of congestive heart failure and myocardial fibrosis (2006), J. Med. Chem., 49, 2222-2231.
[LaSala 2009] LaSala, D.; Shibanaka, Y.; Jeng, A.Y. Coexpression of CYP11B2 or CYP11B1 with adrenodoxin and adrenodoxin reductase for assessing the potency and selectivity of aldosterone synthase inhibitors (2009), Anal. Biochem., 394, 56-61.
[Adams 2010] Adams, C.M.; Hu, C.W.; Jeng, A.Y.; Karki, R.; Ksander, G.; Lasala, D.; Leung-Chu, J.; Liang, G.; Liu, Q.; Meredith, E.; Rao, C.; Rigel, D.F.; Shi, J.; Smith, S.; Springer, C.; Zhang, C. The discovery of potent inhibitors of aldosterone synthase that exhibit selectivity over 11-beta-hydroxylase (2010), Bioorg. Med. Chem. Lett., 20, 4324-4327.
[Zimmer 2011] Zimmer, C.; Hafner, M.; Zender, M.; Ammann, D.; Hartmann, R.W.; Vock, C.A. N-(Pyridin-3-yl)benzamides as selective inhibitors of human aldosterone synthase (CYP11B2) (2011), Bioorg. Med. Chem. Lett., 21, 186-190.
[Roumen 2010] Roumen, L.; Peeters, J.W.; Emmen, J.M.; Beugels, I.P.; Custers, E.M.; de Gooyer, M.; Plate, R.; Pieterse, K.; Hilbers, P.A.; Smits, J.F.; Vekemans, J.A.; Leysen, D.; Ottenheijm, H.C.; Janssen, H.M.; Hermans, J.J. Synthesis, biological evaluation, and molecular modeling of 1-benzyl-1H-imidazoles as selective inhibitors of aldosterone synthase (CYP11B2) (2010), J. Med. Chem., 53, 1712-1725.
[Lucas 2011] Lucas, S.; Negri, M.; Heim, R.; Zimmer, C.; Hartmann, R.W. Fine-tuning the selectivity of aldosterone synthase inhibitors: structure-activity and structure-selectivity insights from studies of heteroaryl substituted 1,2,5,6-tetrahydropyrrolo[3,2,1-ij]quinolin-4-one derivatives (2011), J. Med. Chem., 54, 2307-2319.
[Hobler 2012] Hobler, A.; Kagawa, N.; Hutter, M.C.; Hartmann, M.F.; Wudy, S.A.; Hannemann, F.; Bernhardt, R. Human aldosterone synthase: recombinant expression in E. coli and purification enables a detailed biochemical analysis of the protein on the molecular level (2012), J. Steroid Biochem. Mol. Biol., 132, 57-65.
[Strushkevich 2013] Strushkevich, N.; Gilep, A.A.; Shen, L.; Arrowsmith, C.H.; Edwards, A.M.; Usanov, S.A.; Park, H.W. Structural insights into aldosterone synthase substrate specificity and targeted inhibition (2013), Mol. Endocrinol., 27, 315-324.
[Vecchiola 2013] Vecchiola, A.; Lagos, C.F.; Fuentes, C.A.; Allende, F.; Campino, C.; Valdivia, C.; Tapia-Castillo, A.; Ogishima, T.; Mukai, K.; Owen, G.; Solari, S.; Carvajal, C.A.; Fardella, C.E. Different effects of progesterone and estradiol on chimeric and wild type aldosterone synthase in vitro (2013), Reprod. Biol. Endocrinol., 11, 76.
[Akram 2019] Akram, M.; Patt, M.; Kaserer, T.; Temml, V.; Waratchareeyakul, W.; Kratschmar, D.V.; Haupenthal, J.; Hartmann, R.W.; Odermatt, A.; Schuster, D. Identification of the fungicide epoxiconazole by virtual screening and biological assessment as inhibitor of human 11beta-hydroxylase and aldosterone synthase (2019), J. Steroid Biochem. Mol. Biol., 192, 105358.